DNA ligase B (ligB, b3647, UniProt P25772); also called Polydeoxyribonucleotide synthase [NAD+] B

Organism: Escherichia coli K-12 MG1655
EC: 6.5.1.2
General function: Involved in DNA ligase (NAD+) activity
Specific function: Catalyzes the formation of phosphodiester linkages between 5'-phosphoryl and 3'-hydroxyl groups in double-stranded DNA using NAD as a coenzyme and as the energy source for the reaction

Reactions:
DNAn + (deoxynucleotides)(m) + NAD => (deoxynucleotides)(m) + Nicotinamide ribotide + Adenosine monophosphate
NAD + (deoxyribonucleotide)(n) + (deoxyribonucleotide)(m) => Adenosine monophosphate + NMN + (deoxyribonucleotide)(n+m)

Metabolites:
Adenosine monophosphate; NAD; Nicotinamide ribotide; NMN

Gene Ontology:
Function: catalytic activity; DNA ligase (NAD+) activity; DNA ligase activity; ligase activity; ligase activity, forming phosphoric ester bonds
Process: cellular macromolecule metabolic process; DNA metabolic process; DNA repair; DNA replication; macromolecule metabolic process; metabolic process

References:
PMID 9278503, PMID 7686882, PMID 8390989, PMID 16738553, PMID 11812821